long-chain fatty acid activation in an organism that the file does not name
Subsystem of OptFlux repository model iCyj826, a genome-scale metabolic model of an organism that the file does not name. It holds 2 reactions and 10 genes.
The model file names no subsystems; reactions are grouped by the subsystem or pathway that their identifiers have in BiGG, VMH, KEGG or MetaCyc, so a group may be only a fragment of its pathway.

- H+ + ATP + CoA + Myristic acid => PPi + AMP + Myristoyl-CoA in the cytosol. fatty-acid--CoA ligase (tetradecanoate) (EC 6.2.1.3), encoded by Cyan7822_0163 or Cyan7822_4842 or Cyan7822_5813 or Cyan7822_5861 or Cyan7822_5887 or Cyan7822_5889 or Cyan7822_5976 or Cyan7822_5977 or Cyan7822_5978 or Cyan7822_5886.
- H+ + ATP + CoA + ocdca => PPi + AMP + strcoa in the cytosol. fatty-acid--CoA ligase (octadecanoate) (EC 6.2.1.3), encoded by Cyan7822_0163 or Cyan7822_4842 or Cyan7822_5813 or Cyan7822_5861 or Cyan7822_5887 or Cyan7822_5889 or Cyan7822_5976 or Cyan7822_5977 or Cyan7822_5978 or Cyan7822_5886.

Genes: Cyan7822_0163, Cyan7822_4842, Cyan7822_5813, Cyan7822_5861, Cyan7822_5887, Cyan7822_5889, Cyan7822_5976, Cyan7822_5977, Cyan7822_5978, Cyan7822_5886